Upacicalcet sodium (USAN)
KEGG drug D12917

Properties
  Formula: C11H13ClN3O6S. Na
  Exact mass: 373.0111
  Mol weight: 373.75

Efficacy
  Calcium sensing receptor agonist

Targets
  CASR

Pathways of the targets
  NOD-like receptor signaling pathway (hsa04621)
  Parathyroid hormone synthesis, secretion and action (hsa04928)

Networks
  CaSR-PTH signaling (nt06318)

Classification
  Target-based classification of drugs > G Protein-coupled receptors > Metabotropic glutamate receptor family > Calcium-sensing > CASR

Comment
  Treatment of secondary hyperparathyroidism in adults with ESKD on hemodialysis
  Chemical structure group: DG03311
  Product (DG03311): D11564<JP>

Cross-references
  CAS: 2052969-18-1
  PubChem: 497621330
